Daunorubicin
Macaca fascicularis, Comparative Toxicogenomics Database, MeSH D003630

Interactions in context:
- ABCC1 protein results in decreased susceptibility to Daunorubicin (PMID 12657726)
